A mathematical model (Saccharomyces cerevisiae)

92. deoxyguanylate kinase (dGMP:ATP): ADP [intracellular] [intracellular] + dGDP [intracellular] [intracellular] <=> ATP [intracellular] [intracellular] + dGMP [intracellular] [intracellular]
   modifiers: ADP [intracellular] [intracellular], ATP [intracellular] [intracellular], dGDP [intracellular] [intracellular], dGMP [intracellular] [intracellular]
   rate = intracellular * function_92(Keq_r_0362, Vmax_r_0362, intracellular, kmp_s_0446r_0362, kmp_s_0593r_0362, kms_s_0400r_0362, kms_s_0591r_0362, s_0400, s_0446, s_0591, s_0593)
   with Keq_r_0362 = 0.698801, Vmax_r_0362 = 0.010395, kmp_s_0446r_0362 = 1.09208, kmp_s_0593r_0362 = 0.549, kms_s_0400r_0362 = 1.71907, kms_s_0591r_0362 = 0.549
   GENE_ASSOCIATION:YDR454C
93. diacylglycerol acyltransferase: acyl-CoA [intracellular] [intracellular] + diglyceride [intracellular] [intracellular] <=> coenzyme A [intracellular] [intracellular] + 4 H+ [intracellular] [intracellular] + triglyceride [intracellular] [intracellular]
   modifiers: acyl-CoA [intracellular] [intracellular], coenzyme A [intracellular] [intracellular], diglyceride [intracellular] [intracellular], H+ [intracellular] [intracellular], triglyceride [intracellular] [intracellular]
   rate = intracellular * function_93(Keq_r_0370, Vmax_r_0370, intracellular, kmp_s_0514r_0370, kmp_s_0763_br_0370, kmp_s_1399r_0370, kms_s_0386r_0370, kms_s_0596r_0370, s_0386, s_0514, s_0596, s_0763_b, s_1399)
   with Keq_r_0370 = 0.0999269, Vmax_r_0370 = 0.0120878, kmp_s_0514r_0370 = 0.549, kmp_s_0763_br_0370 = 0.549, kmp_s_1399r_0370 = 0.549, kms_s_0386r_0370 = 0.549, kms_s_0596r_0370 = 0.549
   GENE_ASSOCIATION:YOR245C
94. diacylglycerol pyrophosphate phosphatase: phosphatidate [intracellular] [intracellular] + water [intracellular] [intracellular] <=> diglyceride [intracellular] [intracellular] + 2 H+ [intracellular] [intracellular] + phosphate [intracellular] [intracellular]
   modifiers: diglyceride [intracellular] [intracellular], H+ [intracellular] [intracellular], phosphate [intracellular] [intracellular], phosphatidate [intracellular] [intracellular], water [intracellular] [intracellular]
   rate = intracellular * function_94(Keq_r_0371, Vmax_r_0371, intracellular, kmp_s_0596r_0371, kmp_s_0763_br_0371, kmp_s_1207r_0371, kms_s_1215r_0371, kms_s_1434_br_0371, s_0596, s_0763_b, s_1207, s_1215, s_1434_b)
   with Keq_r_0371 = 0.331541, Vmax_r_0371 = 0.00525138, kmp_s_0596r_0371 = 0.549, kmp_s_0763_br_0371 = 0.549, kmp_s_1207r_0371 = 0.549, kms_s_1215r_0371 = 0.549, kms_s_1434_br_0371 = 0.549
   GENE_ASSOCIATION:YDR284C
95. dihydoorotic acid dehydrogenase: (S)-dihydroorotate [intracellular] [intracellular] + oxygen [intracellular] [intracellular] <=> hydrogen peroxide [intracellular] [intracellular] + orotate [intracellular] [intracellular]
   modifiers: (S)-dihydroorotate [intracellular] [intracellular], hydrogen peroxide [intracellular] [intracellular], orotate [intracellular] [intracellular], oxygen [intracellular] [intracellular]
   rate = intracellular * function_95(Keq_r_0374, Vmax_r_0374, intracellular, kmp_s_0801r_0374, kmp_s_1154r_0374, kms_s_0064r_0374, kms_s_1160r_0374, s_0064, s_0801, s_1154, s_1160)
   with Keq_r_0374 = 1.1, Vmax_r_0374 = 0.52591, kmp_s_0801r_0374 = 0.549, kmp_s_1154r_0374 = 0.549, kms_s_0064r_0374 = 0.549, kms_s_1160r_0374 = 0.549
   GENE_ASSOCIATION:YKL216W
96. dihydrofolate reductase: dihydrofolic acid [intracellular] [intracellular] + H+ [intracellular] [intracellular] + NADPH [intracellular] [intracellular] <=> 5,6,7,8-tetrahydrofolic acid [intracellular] [intracellular] + NADP(+) [intracellular] [intracellular]
   modifiers: 5,6,7,8-tetrahydrofolic acid [intracellular] [intracellular], dihydrofolic acid [intracellular] [intracellular], H+ [intracellular] [intracellular], NADP(+) [intracellular] [intracellular], NADPH [intracellular] [intracellular]
   rate = intracellular * function_96(Keq_r_0375, Vmax_r_0375, intracellular, kmp_s_0309r_0375, kmp_s_1091r_0375, kms_s_0601r_0375, kms_s_0763_br_0375, kms_s_1096r_0375, s_0309, s_0601, s_0763_b, s_1091, s_1096)
   with Keq_r_0375 = 2.00364, Vmax_r_0375 = 0.0240791, kmp_s_0309r_0375 = 0.549, kmp_s_1091r_0375 = 0.549, kms_s_0601r_0375 = 0.549, kms_s_0763_br_0375 = 0.549, kms_s_1096r_0375 = 0.549
   GENE_ASSOCIATION:YOR236W
97. dihydroorotase: H+ [intracellular] [intracellular] + N-carbamoyl-L-aspartate [intracellular] [intracellular] <=> (S)-dihydroorotate [intracellular] [intracellular] + water [intracellular] [intracellular]
   modifiers: (S)-dihydroorotate [intracellular] [intracellular], H+ [intracellular] [intracellular], N-carbamoyl-L-aspartate [intracellular] [intracellular], water [intracellular] [intracellular]
   rate = intracellular * function_97(Keq_r_0381, Vmax_r_0381, intracellular, kmp_s_0064r_0381, kmp_s_1434_br_0381, kms_s_0763_br_0381, kms_s_1073r_0381, s_0064, s_0763_b, s_1073, s_1434_b)
   with Keq_r_0381 = 1.1, Vmax_r_0381 = 0.52591, kmp_s_0064r_0381 = 0.549, kmp_s_1434_br_0381 = 0.549, kms_s_0763_br_0381 = 0.549, kms_s_1073r_0381 = 0.549
   GENE_ASSOCIATION:YLR420W
98. dihydroxy-acid dehydratase (2,3-dihydroxy-3-methylbutanoate): (R)-2,3-dihydroxy-3-methylbutanoate [intracellular] [intracellular] <=> 3-methyl-2-oxobutanoate [intracellular] [intracellular] + water [intracellular] [intracellular]
   modifiers: (R)-2,3-dihydroxy-3-methylbutanoate [intracellular] [intracellular], 3-methyl-2-oxobutanoate [intracellular] [intracellular], water [intracellular] [intracellular]
   rate = intracellular * function_98(Keq_r_0384, Vmax_r_0384, intracellular, kmp_s_0238r_0384, kmp_s_1434_br_0384, kms_s_0018r_0384, s_0018, s_0238, s_1434_b)
   with Keq_r_0384 = 0.6039, Vmax_r_0384 = 1.55099, kmp_s_0238r_0384 = 0.549, kmp_s_1434_br_0384 = 0.549, kms_s_0018r_0384 = 0.549
   GENE_ASSOCIATION:YJR016C
99. dihydroxy-acid dehydratase (2,3-dihydroxy-3-methylpentanoate): (2R,3R)-2,3-dihydroxy-3-methylpentanoate [intracellular] [intracellular] <=> (S)-3-methyl-2-oxopentanoate [intracellular] [intracellular] + water [intracellular] [intracellular]
   modifiers: (2R,3R)-2,3-dihydroxy-3-methylpentanoate [intracellular] [intracellular], (S)-3-methyl-2-oxopentanoate [intracellular] [intracellular], water [intracellular] [intracellular]
   rate = intracellular * function_99(Keq_r_0385, Vmax_r_0385, intracellular, kmp_s_0058r_0385, kmp_s_1434_br_0385, kms_s_0007r_0385, s_0007, s_0058, s_1434_b)
   with Keq_r_0385 = 0.6039, Vmax_r_0385 = 0.523597, kmp_s_0058r_0385 = 0.549, kmp_s_1434_br_0385 = 0.549, kms_s_0007r_0385 = 0.549
   GENE_ASSOCIATION:YJR016C
100. dihydroxyacetone kinase: ATP [intracellular] [intracellular] + glycerone [intracellular] [intracellular] <=> ADP [intracellular] [intracellular] + glycerone phosphate [intracellular] [intracellular] + H+ [intracellular] [intracellular]
   modifiers: ADP [intracellular] [intracellular], ATP [intracellular] [intracellular], glycerone [intracellular] [intracellular], glycerone phosphate [intracellular] [intracellular], H+ [intracellular] [intracellular]
   rate = intracellular * function_100(Keq_r_0386, Vmax_r_0386, intracellular, kmp_s_0400r_0386, kmp_s_0735r_0386, kmp_s_0763_br_0386, kms_s_0446r_0386, kms_s_0734r_0386, s_0400, s_0446, s_0734, s_0735, s_0763_b)
   with Keq_r_0386 = 1.04217, Vmax_r_0386 = 5.48128, kmp_s_0400r_0386 = 1.71907, kmp_s_0735r_0386 = 0.601873, kmp_s_0763_br_0386 = 0.549, kms_s_0446r_0386 = 1.09208, kms_s_0734r_0386 = 0.549
   GENE_ASSOCIATION:(YFL053W or YML070W)
101. dimethylallyltranstransferase: isopentenyl diphosphate [intracellular] [intracellular] + prenyl diphosphate [intracellular] [intracellular] <=> diphosphate [intracellular] [intracellular] + geranyl diphosphate [intracellular] [intracellular]
   modifiers: diphosphate [intracellular] [intracellular], geranyl diphosphate [intracellular] [intracellular], isopentenyl diphosphate [intracellular] [intracellular], prenyl diphosphate [intracellular] [intracellular]
   rate = intracellular * function_101(Keq_r_0387, Vmax_r_0387, intracellular, kmp_s_0605r_0387, kmp_s_0712r_0387, kms_s_0850r_0387, kms_s_1257r_0387, s_0605, s_0712, s_0850, s_1257)
   with Keq_r_0387 = 1.1, Vmax_r_0387 = 0.058597, kmp_s_0605r_0387 = 0.549, kmp_s_0712r_0387 = 0.549, kms_s_0850r_0387 = 0.549, kms_s_1257r_0387 = 0.549
   GENE_ASSOCIATION:YJL167W
102. dolichyl-phosphate D-mannosyltransferase: dolichyl phosphate [intracellular] [intracellular] + GDP-alpha-D-mannose [intracellular] [intracellular] <=> dolichyl D-mannosyl phosphate [intracellular] [intracellular] + GDP [intracellular] [intracellular]
   modifiers: dolichyl D-mannosyl phosphate [intracellular] [intracellular], dolichyl phosphate [intracellular] [intracellular], GDP [intracellular] [intracellular], GDP-alpha-D-mannose [intracellular] [intracellular]
   rate = intracellular * function_102(Keq_r_0393, Vmax_r_0393, intracellular, kmp_s_0615r_0393, kmp_s_0706r_0393, kms_s_0616r_0393, kms_s_0710r_0393, s_0615, s_0616, s_0706, s_0710)
   with Keq_r_0393 = 1.1, Vmax_r_0393 = 3.5112, kmp_s_0615r_0393 = 0.549, kmp_s_0706r_0393 = 0.549, kms_s_0616r_0393 = 0.549, kms_s_0710r_0393 = 0.549
   GENE_ASSOCIATION:YPR183W
103. dolichyl-phosphate-mannose--protein mannosyltransferase: dolichyl D-mannosyl phosphate [intracellular] [intracellular] <=> dolichyl phosphate [intracellular] [intracellular] + H+ [intracellular] [intracellular] + mannan [intracellular] [intracellular]
   modifiers: dolichyl D-mannosyl phosphate [intracellular] [intracellular], dolichyl phosphate [intracellular] [intracellular], H+ [intracellular] [intracellular], mannan [intracellular] [intracellular]
   rate = intracellular * function_103(Keq_r_0394, Vmax_r_0394, intracellular, kmp_s_0616r_0394, kmp_s_0763_br_0394, kmp_s_1011r_0394, kms_s_0615r_0394, s_0615, s_0616, s_0763_b, s_1011)
   with Keq_r_0394 = 0.331541, Vmax_r_0394 = 4.51436, kmp_s_0616r_0394 = 0.549, kmp_s_0763_br_0394 = 0.549, kmp_s_1011r_0394 = 0.549, kms_s_0615r_0394 = 0.549
   GENE_ASSOCIATION:(YDL093W or YGR199W or YJR143C or YOR321W or (YAL023C and YDL095W))
104. enolase: 2-phospho-D-glyceric acid [intracellular] [intracellular] <=> phosphoenolpyruvate [intracellular] [intracellular] + water [intracellular] [intracellular]
   modifiers: 2-phospho-D-glyceric acid [intracellular] [intracellular], phosphoenolpyruvate [intracellular] [intracellular], water [intracellular] [intracellular]
   rate = intracellular * function_104(Keq_r_0398, Vmax_r_0398, intracellular, kmp_s_1243r_0398, kmp_s_1434_br_0398, kms_s_0193r_0398, s_0193, s_1243, s_1434_b)
   with Keq_r_0398 = 6500, Vmax_r_0398 = 6.15027, kmp_s_1243r_0398 = 0.0271093, kmp_s_1434_br_0398 = 0.549, kms_s_0193r_0398 = 0.0515066
   GENE_ASSOCIATION:(YGR254W or YHR174W)
105. fatty acid synthase (n-C10:0): 3 H+ [intracellular] [intracellular] + malonyl-CoA [intracellular] [intracellular] + 2 NADPH [intracellular] [intracellular] + octanoate [intracellular] [intracellular] <=> carbon dioxide [intracellular] [intracellular] + coenzyme A [intracellular] [intracellular] + decanoate [intracellular] [intracellular] + 2 NADP(+) [intracellular] [intracellular] + water [intracellular] [intracellular]
   modifiers: carbon dioxide [intracellular] [intracellular], coenzyme A [intracellular] [intracellular], decanoate [intracellular] [intracellular], H+ [intracellular] [intracellular], malonyl-CoA [intracellular] [intracellular], NADP(+) [intracellular] [intracellular], NADPH [intracellular] [intracellular], octanoate [intracellular] [intracellular], water [intracellular] [intracellular]
   rate = intracellular * function_105(Keq_r_0417, Vmax_r_0417, intracellular, kmp_s_0470r_0417, kmp_s_0514r_0417, kmp_s_0574r_0417, kmp_s_1091r_0417, kmp_s_1434_br_0417, kms_s_0763_br_0417, kms_s_1005r_0417, kms_s_1096r_0417, kms_s_1132r_0417, s_0470, s_0514, s_0574, s_0763_b, s_1005, s_1091, s_1096, s_1132, s_1434_b)
   with Keq_r_0417 = 3.64962, Vmax_r_0417 = 0.00599719, kmp_s_0470r_0417 = 1, kmp_s_0514r_0417 = 0.549, kmp_s_0574r_0417 = 0.549, kmp_s_1091r_0417 = 0.549, kmp_s_1434_br_0417 = 0.549, kms_s_0763_br_0417 = 0.549, kms_s_1005r_0417 = 0.549, kms_s_1096r_0417 = 0.549, kms_s_1132r_0417 = 0.549
   GENE_ASSOCIATION:(YGR037C and YKL182W and YNR016C and YPL231W)
106. fatty acid synthase (n-C12:0): decanoate [intracellular] [intracellular] + 3 H+ [intracellular] [intracellular] + malonyl-CoA [intracellular] [intracellular] + 2 NADPH [intracellular] [intracellular] <=> carbon dioxide [intracellular] [intracellular] + coenzyme A [intracellular] [intracellular] + laurate [intracellular] [intracellular] + 2 NADP(+) [intracellular] [intracellular] + water [intracellular] [intracellular]
   modifiers: carbon dioxide [intracellular] [intracellular], coenzyme A [intracellular] [intracellular], decanoate [intracellular] [intracellular], H+ [intracellular] [intracellular], laurate [intracellular] [intracellular], malonyl-CoA [intracellular] [intracellular], NADP(+) [intracellular] [intracellular], NADPH [intracellular] [intracellular], water [intracellular] [intracellular]
   rate = intracellular * function_106(Keq_r_0418, Vmax_r_0418, intracellular, kmp_s_0470r_0418, kmp_s_0514r_0418, kmp_s_0968r_0418, kmp_s_1091r_0418, kmp_s_1434_br_0418, kms_s_0574r_0418, kms_s_0763_br_0418, kms_s_1005r_0418, kms_s_1096r_0418, s_0470, s_0514, s_0574, s_0763_b, s_0968, s_1005, s_1091, s_1096, s_1434_b)
   with Keq_r_0418 = 3.64962, Vmax_r_0418 = 0.00599719, kmp_s_0470r_0418 = 1, kmp_s_0514r_0418 = 0.549, kmp_s_0968r_0418 = 0.549, kmp_s_1091r_0418 = 0.549, kmp_s_1434_br_0418 = 0.549, kms_s_0574r_0418 = 0.549, kms_s_0763_br_0418 = 0.549, kms_s_1005r_0418 = 0.549, kms_s_1096r_0418 = 0.549
   GENE_ASSOCIATION:(YGR037C and YKL182W and YNR016C and YPL231W)
107. fatty acid synthase (n-C14:0): 3 H+ [intracellular] [intracellular] + laurate [intracellular] [intracellular] + malonyl-CoA [intracellular] [intracellular] + 2 NADPH [intracellular] [intracellular] <=> carbon dioxide [intracellular] [intracellular] + coenzyme A [intracellular] [intracellular] + myristate [intracellular] [intracellular] + 2 NADP(+) [intracellular] [intracellular] + water [intracellular] [intracellular]
   modifiers: carbon dioxide [intracellular] [intracellular], coenzyme A [intracellular] [intracellular], H+ [intracellular] [intracellular], laurate [intracellular] [intracellular], malonyl-CoA [intracellular] [intracellular], myristate [intracellular] [intracellular], NADP(+) [intracellular] [intracellular], NADPH [intracellular] [intracellular], water [intracellular] [intracellular]
   rate = intracellular * function_107(Keq_r_0419, Vmax_r_0419, intracellular, kmp_s_0470r_0419, kmp_s_0514r_0419, kmp_s_1028r_0419, kmp_s_1091r_0419, kmp_s_1434_br_0419, kms_s_0763_br_0419, kms_s_0968r_0419, kms_s_1005r_0419, kms_s_1096r_0419, s_0470, s_0514, s_0763_b, s_0968, s_1005, s_1028, s_1091, s_1096, s_1434_b)
   with Keq_r_0419 = 3.64962, Vmax_r_0419 = 0.00599719, kmp_s_0470r_0419 = 1, kmp_s_0514r_0419 = 0.549, kmp_s_1028r_0419 = 0.549, kmp_s_1091r_0419 = 0.549, kmp_s_1434_br_0419 = 0.549, kms_s_0763_br_0419 = 0.549, kms_s_0968r_0419 = 0.549, kms_s_1005r_0419 = 0.549, kms_s_1096r_0419 = 0.549
   GENE_ASSOCIATION:(YGR037C and YKL182W and YNR016C and YPL231W)
108. fatty acid synthase (n-C16:0): 3 H+ [intracellular] [intracellular] + malonyl-CoA [intracellular] [intracellular] + myristate [intracellular] [intracellular] + 2 NADPH [intracellular] [intracellular] <=> carbon dioxide [intracellular] [intracellular] + coenzyme A [intracellular] [intracellular] + 2 NADP(+) [intracellular] [intracellular] + palmitate [intracellular] [intracellular] + water [intracellular] [intracellular]
   modifiers: carbon dioxide [intracellular] [intracellular], coenzyme A [intracellular] [intracellular], H+ [intracellular] [intracellular], malonyl-CoA [intracellular] [intracellular], myristate [intracellular] [intracellular], NADP(+) [intracellular] [intracellular], NADPH [intracellular] [intracellular], palmitate [intracellular] [intracellular], water [intracellular] [intracellular]
   rate = intracellular * function_108(Keq_r_0421, Vmax_r_0421, intracellular, kmp_s_0470r_0421, kmp_s_0514r_0421, kmp_s_1091r_0421, kmp_s_1170r_0421, kmp_s_1434_br_0421, kms_s_0763_br_0421, kms_s_1005r_0421, kms_s_1028r_0421, kms_s_1096r_0421, s_0470, s_0514, s_0763_b, s_1005, s_1028, s_1091, s_1096, s_1170, s_1434_b)
   with Keq_r_0421 = 3.64962, Vmax_r_0421 = 0.00599719, kmp_s_0470r_0421 = 1, kmp_s_0514r_0421 = 0.549, kmp_s_1091r_0421 = 0.549, kmp_s_1170r_0421 = 0.549, kmp_s_1434_br_0421 = 0.549, kms_s_0763_br_0421 = 0.549, kms_s_1005r_0421 = 0.549, kms_s_1028r_0421 = 0.549, kms_s_1096r_0421 = 0.549
   GENE_ASSOCIATION:(YGR037C and YKL182W and YNR016C and YPL231W)
109. fatty acid synthase (n-C18:0): 3 H+ [intracellular] [intracellular] + malonyl-CoA [intracellular] [intracellular] + 2 NADPH [intracellular] [intracellular] + palmitate [intracellular] [intracellular] <=> carbon dioxide [intracellular] [intracellular] + coenzyme A [intracellular] [intracellular] + 2 NADP(+) [intracellular] [intracellular] + stearate [intracellular] [intracellular] + water [intracellular] [intracellular]
   modifiers: carbon dioxide [intracellular] [intracellular], coenzyme A [intracellular] [intracellular], H+ [intracellular] [intracellular], malonyl-CoA [intracellular] [intracellular], NADP(+) [intracellular] [intracellular], NADPH [intracellular] [intracellular], palmitate [intracellular] [intracellular], stearate [intracellular] [intracellular], water [intracellular] [intracellular]
   rate = intracellular * function_109(Keq_r_0423, Vmax_r_0423, intracellular, kmp_s_0470r_0423, kmp_s_0514r_0423, kmp_s_1091r_0423, kmp_s_1329r_0423, kmp_s_1434_br_0423, kms_s_0763_br_0423, kms_s_1005r_0423, kms_s_1096r_0423, kms_s_1170r_0423, s_0470, s_0514, s_0763_b, s_1005, s_1091, s_1096, s_1170, s_1329, s_1434_b)
   with Keq_r_0423 = 3.64962, Vmax_r_0423 = 0.00599718, kmp_s_0470r_0423 = 1, kmp_s_0514r_0423 = 0.549, kmp_s_1091r_0423 = 0.549, kmp_s_1329r_0423 = 0.549, kmp_s_1434_br_0423 = 0.549, kms_s_0763_br_0423 = 0.549, kms_s_1005r_0423 = 0.549, kms_s_1096r_0423 = 0.549, kms_s_1170r_0423 = 0.549
   GENE_ASSOCIATION:(YGR037C and YKL182W and YNR016C and YPL231W)
110. fatty acid synthase (n-C24:0), lumped reaction: 9 H+ [intracellular] [intracellular] + 3 malonyl-CoA [intracellular] [intracellular] + 6 NADPH [intracellular] [intracellular] + stearate [intracellular] [intracellular] <=> 3 carbon dioxide [intracellular] [intracellular] + 3 coenzyme A [intracellular] [intracellular] + lignocerate [intracellular] [intracellular] + 6 NADP(+) [intracellular] [intracellular] + 3 water [intracellular] [intracellular]
   modifiers: carbon dioxide [intracellular] [intracellular], coenzyme A [intracellular] [intracellular], H+ [intracellular] [intracellular], lignocerate [intracellular] [intracellular], malonyl-CoA [intracellular] [intracellular], NADP(+) [intracellular] [intracellular], NADPH [intracellular] [intracellular], stearate [intracellular] [intracellular], water [intracellular] [intracellular]
   rate = intracellular * function_110(Keq_r_0425, Vmax_r_0425, intracellular, kmp_s_0470r_0425, kmp_s_0514r_0425, kmp_s_0987r_0425, kmp_s_1091r_0425, kmp_s_1434_br_0425, kms_s_0763_br_0425, kms_s_1005r_0425, kms_s_1096r_0425, kms_s_1329r_0425, s_0470, s_0514, s_0763_b, s_0987, s_1005, s_1091, s_1096, s_1329, s_1434_b)
   with Keq_r_0425 = 40.2, Vmax_r_0425 = 0.0118696, kmp_s_0470r_0425 = 1, kmp_s_0514r_0425 = 0.549, kmp_s_0987r_0425 = 0.549, kmp_s_1091r_0425 = 0.549, kmp_s_1434_br_0425 = 0.549, kms_s_0763_br_0425 = 0.549, kms_s_1005r_0425 = 0.549, kms_s_1096r_0425 = 0.549, kms_s_1329r_0425 = 0.549
   GENE_ASSOCIATION:(YCR034W and YDL015C and YLR372W)
111. fatty acyl-CoA synthase (n-C10:0CoA): 3 H+ [intracellular] [intracellular] + malonyl-CoA [intracellular] [intracellular] + 2 NADPH [intracellular] [intracellular] + octanoyl-CoA [intracellular] [intracellular] <=> carbon dioxide [intracellular] [intracellular] + coenzyme A [intracellular] [intracellular] + decanoyl-CoA [intracellular] [intracellular] + 2 NADP(+) [intracellular] [intracellular] + water [intracellular] [intracellular]
   modifiers: carbon dioxide [intracellular] [intracellular], coenzyme A [intracellular] [intracellular], decanoyl-CoA [intracellular] [intracellular], H+ [intracellular] [intracellular], malonyl-CoA [intracellular] [intracellular], NADP(+) [intracellular] [intracellular], NADPH [intracellular] [intracellular], octanoyl-CoA [intracellular] [intracellular], water [intracellular] [intracellular]
   rate = intracellular * function_111(Keq_r_0429, Vmax_r_0429, intracellular, kmp_s_0470r_0429, kmp_s_0514r_0429, kmp_s_0582r_0429, kmp_s_1091r_0429, kmp_s_1434_br_0429, kms_s_0763_br_0429, kms_s_1005r_0429, kms_s_1096r_0429, kms_s_1140r_0429, s_0470, s_0514, s_0582, s_0763_b, s_1005, s_1091, s_1096, s_1140, s_1434_b)
   with Keq_r_0429 = 3.64962, Vmax_r_0429 = 0.0179399, kmp_s_0470r_0429 = 1, kmp_s_0514r_0429 = 0.549, kmp_s_0582r_0429 = 0.549, kmp_s_1091r_0429 = 0.549, kmp_s_1434_br_0429 = 0.549, kms_s_0763_br_0429 = 0.549, kms_s_1005r_0429 = 0.549, kms_s_1096r_0429 = 0.549, kms_s_1140r_0429 = 0.549
   GENE_ASSOCIATION:(YGR037C and YKL182W and YNR016C and YPL231W)
112. fatty acyl-CoA synthase (n-C8:0CoA), lumped reaction: acetyl-CoA [intracellular] [intracellular] + 9 H+ [intracellular] [intracellular] + 3 malonyl-CoA [intracellular] [intracellular] + 6 NADPH [intracellular] [intracellular] <=> 3 carbon dioxide [intracellular] [intracellular] + 3 coenzyme A [intracellular] [intracellular] + 6 NADP(+) [intracellular] [intracellular] + octanoyl-CoA [intracellular] [intracellular] + 3 water [intracellular] [intracellular]
   modifiers: acetyl-CoA [intracellular] [intracellular], carbon dioxide [intracellular] [intracellular], coenzyme A [intracellular] [intracellular], H+ [intracellular] [intracellular], malonyl-CoA [intracellular] [intracellular], NADP(+) [intracellular] [intracellular], NADPH [intracellular] [intracellular], octanoyl-CoA [intracellular] [intracellular], water [intracellular] [intracellular]
   rate = intracellular * function_112(Keq_r_0430, Vmax_r_0430, intracellular, kmp_s_0470r_0430, kmp_s_0514r_0430, kmp_s_1091r_0430, kmp_s_1140r_0430, kmp_s_1434_br_0430, kms_s_0380r_0430, kms_s_0763_br_0430, kms_s_1005r_0430, kms_s_1096r_0430, s_0380, s_0470, s_0514, s_0763_b, s_1005, s_1091, s_1096, s_1140, s_1434_b)
   with Keq_r_0430 = 40.2, Vmax_r_0430 = 0.0237906, kmp_s_0470r_0430 = 1, kmp_s_0514r_0430 = 0.549, kmp_s_1091r_0430 = 0.549, kmp_s_1140r_0430 = 0.549, kmp_s_1434_br_0430 = 0.549, kms_s_0380r_0430 = 0.549, kms_s_0763_br_0430 = 0.549, kms_s_1005r_0430 = 0.549, kms_s_1096r_0430 = 0.549
   GENE_ASSOCIATION:(YGR037C and YKL182W and YNR016C and YPL231W)
113. fatty-acid--CoA ligase (n-C24:0): ATP [intracellular] [intracellular] + coenzyme A [intracellular] [intracellular] + lignocerate [intracellular] [intracellular] <=> AMP [intracellular] [intracellular] + diphosphate [intracellular] [intracellular] + tetracosanoyl-CoA [intracellular] [intracellular]
   modifiers: AMP [intracellular] [intracellular], ATP [intracellular] [intracellular], coenzyme A [intracellular] [intracellular], diphosphate [intracellular] [intracellular], lignocerate [intracellular] [intracellular], tetracosanoyl-CoA [intracellular] [intracellular]
   rate = intracellular * function_113(Keq_r_0437, Vmax_r_0437, intracellular, kmp_s_0434r_0437, kmp_s_0605r_0437, kmp_s_1355r_0437, kms_s_0446r_0437, kms_s_0514r_0437, kms_s_0987r_0437, s_0434, s_0446, s_0514, s_0605, s_0987, s_1355)
   with Keq_r_0437 = 1.26869, Vmax_r_0437 = 0.0038115, kmp_s_0434r_0437 = 1.25956, kmp_s_0605r_0437 = 0.549, kmp_s_1355r_0437 = 0.549, kms_s_0446r_0437 = 1.09208, kms_s_0514r_0437 = 0.549, kms_s_0987r_0437 = 0.549
   GENE_ASSOCIATION:YBR041W
114. fatty-acid--CoA ligase (octadecanoate): AMP [intracellular] [intracellular] + diphosphate [intracellular] [intracellular] + stearoyl-CoA [intracellular] [intracellular] <=> ATP [intracellular] [intracellular] + coenzyme A [intracellular] [intracellular] + stearate [intracellular] [intracellular]
   modifiers: AMP [intracellular] [intracellular], ATP [intracellular] [intracellular], coenzyme A [intracellular] [intracellular], diphosphate [intracellular] [intracellular], stearate [intracellular] [intracellular], stearoyl-CoA [intracellular] [intracellular]
   rate = intracellular * function_114(Keq_r_0439, Vmax_r_0439, intracellular, kmp_s_0446r_0439, kmp_s_0514r_0439, kmp_s_1329r_0439, kms_s_0434r_0439, kms_s_0605r_0439, kms_s_1334r_0439, s_0434, s_0446, s_0514, s_0605, s_1329, s_1334)
   with Keq_r_0439 = 0.953736, Vmax_r_0439 = 0.001914, kmp_s_0446r_0439 = 1.09208, kmp_s_0514r_0439 = 0.549, kmp_s_1329r_0439 = 0.549, kms_s_0434r_0439 = 1.25956, kms_s_0605r_0439 = 0.549, kms_s_1334r_0439 = 0.549
   GENE_ASSOCIATION:(YIL009W or YMR246W or YOR317W)
115. fatty-acid--CoA ligase (octanoate): AMP [intracellular] [intracellular] + diphosphate [intracellular] [intracellular] + octanoyl-CoA [intracellular] [intracellular] <=> ATP [intracellular] [intracellular] + coenzyme A [intracellular] [intracellular] + octanoate [intracellular] [intracellular]
   modifiers: AMP [intracellular] [intracellular], ATP [intracellular] [intracellular], coenzyme A [intracellular] [intracellular], diphosphate [intracellular] [intracellular], octanoate [intracellular] [intracellular], octanoyl-CoA [intracellular] [intracellular]
   rate = intracellular * function_115(Keq_r_0442, Vmax_r_0442, intracellular, kmp_s_0446r_0442, kmp_s_0514r_0442, kmp_s_1132r_0442, kms_s_0434r_0442, kms_s_0605r_0442, kms_s_1140r_0442, s_0434, s_0446, s_0514, s_0605, s_1132, s_1140)
   with Keq_r_0442 = 0.953736, Vmax_r_0442 = 0.001914, kmp_s_0446r_0442 = 1.09208, kmp_s_0514r_0442 = 0.549, kmp_s_1132r_0442 = 0.549, kms_s_0434r_0442 = 1.25956, kms_s_0605r_0442 = 0.549, kms_s_1140r_0442 = 0.549
   GENE_ASSOCIATION:YER015W
116. fatty-acyl-CoA synthase (n-C12:0CoA): decanoyl-CoA [intracellular] [intracellular] + 3 H+ [intracellular] [intracellular] + malonyl-CoA [intracellular] [intracellular] + 2 NADPH [intracellular] [intracellular] <=> carbon dioxide [intracellular] [intracellular] + coenzyme A [intracellular] [intracellular] + lauroyl-CoA [intracellular] [intracellular] + 2 NADP(+) [intracellular] [intracellular] + water [intracellular] [intracellular]
   modifiers: carbon dioxide [intracellular] [intracellular], coenzyme A [intracellular] [intracellular], decanoyl-CoA [intracellular] [intracellular], H+ [intracellular] [intracellular], lauroyl-CoA [intracellular] [intracellular], malonyl-CoA [intracellular] [intracellular], NADP(+) [intracellular] [intracellular], NADPH [intracellular] [intracellular], water [intracellular] [intracellular]
   rate = intracellular * function_116(Keq_r_0464, Vmax_r_0464, intracellular, kmp_s_0470r_0464, kmp_s_0514r_0464, kmp_s_0977r_0464, kmp_s_1091r_0464, kmp_s_1434_br_0464, kms_s_0582r_0464, kms_s_0763_br_0464, kms_s_1005r_0464, kms_s_1096r_0464, s_0470, s_0514, s_0582, s_0763_b, s_0977, s_1005, s_1091, s_1096, s_1434_b)
   with Keq_r_0464 = 3.64962, Vmax_r_0464 = 0.0179399, kmp_s_0470r_0464 = 1, kmp_s_0514r_0464 = 0.549, kmp_s_0977r_0464 = 0.549, kmp_s_1091r_0464 = 0.549, kmp_s_1434_br_0464 = 0.549, kms_s_0582r_0464 = 0.549, kms_s_0763_br_0464 = 0.549, kms_s_1005r_0464 = 0.549, kms_s_1096r_0464 = 0.549
   GENE_ASSOCIATION:(YGR037C and YKL182W and YNR016C and YPL231W)
117. fatty-acyl-CoA synthase (n-C14:0CoA): 3 H+ [intracellular] [intracellular] + lauroyl-CoA [intracellular] [intracellular] + malonyl-CoA [intracellular] [intracellular] + 2 NADPH [intracellular] [intracellular] <=> carbon dioxide [intracellular] [intracellular] + coenzyme A [intracellular] [intracellular] + myristoyl-CoA [intracellular] [intracellular] + 2 NADP(+) [intracellular] [intracellular] + water [intracellular] [intracellular]
   modifiers: carbon dioxide [intracellular] [intracellular], coenzyme A [intracellular] [intracellular], H+ [intracellular] [intracellular], lauroyl-CoA [intracellular] [intracellular], malonyl-CoA [intracellular] [intracellular], myristoyl-CoA [intracellular] [intracellular], NADP(+) [intracellular] [intracellular], NADPH [intracellular] [intracellular], water [intracellular] [intracellular]
   rate = intracellular * function_117(Keq_r_0465, Vmax_r_0465, intracellular, kmp_s_0470r_0465, kmp_s_0514r_0465, kmp_s_1044r_0465, kmp_s_1091r_0465, kmp_s_1434_br_0465, kms_s_0763_br_0465, kms_s_0977r_0465, kms_s_1005r_0465, kms_s_1096r_0465, s_0470, s_0514, s_0763_b, s_0977, s_1005, s_1044, s_1091, s_1096, s_1434_b)
   with Keq_r_0465 = 3.64962, Vmax_r_0465 = 0.0179399, kmp_s_0470r_0465 = 1, kmp_s_0514r_0465 = 0.549, kmp_s_1044r_0465 = 0.549, kmp_s_1091r_0465 = 0.549, kmp_s_1434_br_0465 = 0.549, kms_s_0763_br_0465 = 0.549, kms_s_0977r_0465 = 0.549, kms_s_1005r_0465 = 0.549, kms_s_1096r_0465 = 0.549
   GENE_ASSOCIATION:(YGR037C and YKL182W and YNR016C and YPL231W)

This is Stanford2013 - Kinetic model of yeast metabolic network (standard) (BioModels BIOMD0000000496).

Organism: Saccharomyces cerevisiae
Publication: PMID 24324546
Annotated as: GO:0008152, GO:1901576

Stanford2013 - Kinetic model of yeast metabolic network (standard)
Large-scale model construction based on a logical layering of data such as reaction fluxes, metabolite concentrations, and kinetic constants.
This model is described in the article:
Systematic construction of kinetic models from genome-scale metabolic networks.
Stanford NJ, Lubitz T, Smallbone K, Klipp E, Mendes P, Liebermeister W.
PLoS ONE 2013; 8(11): e79195
Abstract:
The quantitative effects of environmental and genetic perturbations on metabolism can be studied in silico using kinetic models. We present a strategy for large-scale model construction based on a logical layering of data such as reaction fluxes, metabolite concentrations, and kinetic constants. The resulting models contain realistic standard rate laws and plausible parameters, adhere to the laws of thermodynamics, and reproduce a predefined steady state. These features have not been simultaneously achieved by previous workflows. We demonstrate the advantages and limitations of the workflow by translating the yeast consensus metabolic network into a kinetic model. Despite crudely selected data, the model shows realistic control behaviour, a stable dynamic, and realistic response to perturbations in extracellular glucose concentrations. The paper concludes by outlining how new data can continuously be fed into the workflow and how iterative model building can assist in directing experiments.
[corrections made to the model compared to the paper, optional] (part 5 of 16)